Caption: Biosynthesis and metabolic engineering of squalene production in E. coli. Squalene biosynthesis proceeds through a multi-step metabolic pathway beginning with acetyl-CoA, which is derived from various carbon sources via glycolysis. The MVA pathway subsequently converts acetyl-CoA to isoprenoid precursors, followed by condensation reactions catalyzed sequentially by IspA and SQS to yield squalene. To enhance production efficiency, strategic modifications to the pentose phosphate pathway were implemented to optimize NADPH regeneration and maintain cellular redox homeostasis. Additionally, a systematic investigation of lipid metabolism genes was conducted to expand intracellular squalene storage capacity
Paper: Metabolic engineering of Escherichia coli for squalene overproduction. Jiangming Zhu, et al. Synth Syst Biotechnol. 2025 Dec;10(4). PMC12219041, F1
Pathway figure: Biosynthesis and metabolic engineering of squalene production in E
